MNXR144559: UGT_BS

Reaction: 200 UDP + d12dg_BS = 200 UDP-alpha-D-glucose + 1,2-Diacyl-sn-glycerol
Not balanced or not checked.
Compounds:
- UDP (MNXM1102128; chebi:58223), C9H11N2O12P2, charge -3, SMILES O=C1C=CN([C@@H]2O[C@H](COP(=O)([O-])OP(=O)([O-])[O-])[C@@H](O)[C@H]2O)C(=O)N1
- d12dg_BS (MNXM5117; seedM:cpd11428)
- UDP-alpha-D-glucose (MNXM1364019; chebi:58885), C15H22N2O17P2, charge -2, SMILES O=C1C=CN([C@@H]2O[C@H](COP(=O)([O-])OP(=O)([O-])O[C@H]3O[C@H](CO)[C@@H](O)[C@H](O)[C@H]3O)[C@@H](O)[C@H]2O)C(=O)N1
- 1,2-Diacyl-sn-glycerol (MNXM738571; seedM:cpd11423), C5H6O5*2, charge 0, SMILES [*]C(=O)OCC(CO)OC([*])=O

The same reaction in each source database:
- ModelSEED rxn05282 (UGT_BS; UDP-glucosyltransferase (diglucosyl)): 2 UDP-glucose + 0.01 1,2-Diacyl-sn-glycerol = 2 UDP + 2 H+ + 0.01 d12dg_BS
